Piperonyl Butoxide
Gallus gallus, Comparative Toxicogenomics Database, MeSH D010882

Piperonyl Butoxide results in decreased activity of protein:
- CYP1A1 (PMID 23474502)

Interactions in context:
- Piperonyl Butoxide promotes the reaction [ferric nitrilotriacetate promotes the reaction [Glutethimide results in increased expression of ALAS1 protein]] (PMID 2759551)
- Piperonyl Butoxide inhibits the reaction [CYP1A1 protein results in increased metabolism of 7-methoxyresorufin] (PMID 23474502)
- Piperonyl Butoxide inhibits the reaction [ferric nitrilotriacetate promotes the reaction [Glutethimide results in increased expression of HMOX1 protein]] (PMID 2759551)

Effects on cell and tissue processes:
- Piperonyl Butoxide results in increased oxidative demethylation, in Hepatocytes, Cells, Cultured (PMID 2759551)
- [Piperonyl Butoxide results in increased oxidative demethylation] which results in increased chemical synthesis of Formaldehyde, in Hepatocytes, Cells, Cultured (PMID 2759551)
- [Piperonyl Butoxide co-treated with ferric nitrilotriacetate co-treated with Glutethimide] results in increased porphyrin-containing compound biosynthetic process, in Hepatocytes, Cells, Cultured (PMID 2759551)
- [[Piperonyl Butoxide co-treated with ferric nitrilotriacetate co-treated with Glutethimide] results in increased porphyrin-containing compound biosynthetic process] which results in increased abundance of Protoporphyrins, in Hepatocytes, Cells, Cultured (PMID 2759551)
- Piperonyl Butoxide inhibits the reaction [ferric nitrilotriacetate promotes the reaction [Glutethimide results in increased porphyrin-containing compound biosynthetic process]], in Hepatocytes, Cells, Cultured (PMID 2759551)
- Piperonyl Butoxide inhibits the reaction [ferric nitrilotriacetate promotes the reaction [[Glutethimide results in increased porphyrin-containing compound biosynthetic process] which results in increased abundance of Coproporphyrins]], in Hepatocytes, Cells, Cultured (PMID 2759551)
- Piperonyl Butoxide inhibits the reaction [ferric nitrilotriacetate promotes the reaction [[Glutethimide results in increased porphyrin-containing compound biosynthetic process] which results in increased abundance of Uroporphyrins]], in Hepatocytes, Cells, Cultured (PMID 2759551)
- Piperonyl Butoxide results in increased porphyrin-containing compound biosynthetic process, in Hepatocytes, Cells, Cultured (PMID 2759551)
- [Piperonyl Butoxide results in increased porphyrin-containing compound biosynthetic process] which results in increased abundance of Coproporphyrins, in Hepatocytes, Cells, Cultured (PMID 2759551)
- [Piperonyl Butoxide results in increased porphyrin-containing compound biosynthetic process] which results in increased abundance of Protoporphyrins, in Hepatocytes, Cells, Cultured (PMID 2759551)
- [Piperonyl Butoxide results in increased porphyrin-containing compound biosynthetic process] which results in increased abundance of Uroporphyrins, in Hepatocytes, Cells, Cultured (PMID 2759551)
